Organism: Homo sapiens

Complexes listed under this subunit:
- [this subunit], RBM39 x2 [PDB; PDB:4oz1]
- [this subunit] x2, RBM17 x2 [PDB; PDB:2peh]
- HTATSF1 x2, [this subunit] [PDB; PDB:6n3f, PDB:6n3e]
- [this subunit] x2, SF3B6 x2 [PDB; PDB:2f9d, PDB:2fho, PDB:3lqv, PDB:2f9j]
- B-WICH: [this subunit], ERCC6, DEK, RBM25, MYBBP1A, SPEF2, DDX21, BAZ1B [Compleat; PMID 16603771]

Subunit: SF3B1